Organism: Homo sapiens

Regulation collected from pathway and interaction resources:
1. Binding partners, no direction known: SPMIP9 [HuRI, IntAct; PMID 32296183]

Intercellular roles and location: intracellular

Target: KRTAP6-2
Identifier: Q3LI66
Protein name: Keratin-associated protein 6-2